Pathway figure: Oscillatory Signaling and Network Responses during the Development of Dictyostelium discoideum
Paper: Oscillatory Signaling and Network Responses during the Development of Dictyostelium discoideum. Vanessa A. McMains, et al. Ageing Res Rev. ;7(3):234-248. PMC5155118, F2

Caption: AC activation: Extracellular cAMP stimulation of the CAR1/G protein complex mediates Ras activation, which leads to activation of PI3K and accumulation of PIP3. PIP3 recruits the PH domain proteins CRAC, Akt (et al.) to the membrane where they become functionally active. Activation of the Akt and membrane-bound PKBR1 kinases require phosphorylation by PDK1 and the TOR complex 2 (TORC2; TOR, Pia, RIP3, Lst8). CRAC and Akt/PKBR1 are both required to activate ACA at a distal site in the cell. TORC2 regulation by PI3K or of ACA is not known. Activated ACA synthesizes cAMP, which has both intracellular and extracellular functions. Secreted cAMP relays the original signal and directs chemotaxis. Intracellular cAMP activates PKA.cAMP Degradation: The extracellular and intracellular pools of cAMP are degraded by separate phosphodiesterase (PDE) pathways. Developing Dictyostelium secrete a PDE that clears the extracellular cAMP signal. Intracellular degradation is more complex. Active RegA is a primary intracellular cAMP PDE, subject to phosphorylation and inhibition by ERK2. In quiescent cells, ERK2 is inactive, RegA is active and intracellular cAMP levels are low; upon receptor stimulation, an ERK2 kinase is activated and an ERK2 PPase is inactivated. ERK2 becomes active, RegA is inhibited, and cAMP levels rise. It is inferred that activated PKA has a negative feedback role for the intracellular accumulation of cAMP, although the mechanism is not defined. PKA does alter the phosphorylation of ERK2. RegA has a putative PKA site, potentially making it a regulatory motif.Adaptation: The actions of the various PDEs are not sufficient to produce oscillations in cAMP; an inhibitory, adaptive response is also required. Many CAR1/G protein mediated responses to cAMP are only transiently active and adapt (de-activate) to a continuous cAMP stimulus. The Ras/PI3K pathway adapts in <30 sec., with ACA activity declining in <2 min. PTEN is able to degrade PIP3. While the activating pathway for ERK2 is also attenuated, the PPase response is non-adaptive and remains inactive if extracellular levels of cAMP persist. The adaptive/inhibitory pathways are not understood mechanistically. They are impacted by G protein signaling, and perhaps by receptor phosphorylation, and could potentially involve the cyclical activations/de-activations of Ras-GEFs and Ras-GAPs. Direct feedback inhibition of ACA is also postulated.Component descriptions are described in the text.
